OptFlux repository model iCyh755: Transport, periplasmatic
Organism: an organism that the file does not name
1 reaction.
The model file names no subsystems; reactions are grouped by the subsystem or pathway that their identifiers have in BiGG, VMH, KEGG or MetaCyc, so a group may be only a fragment of its pathway.

reaction | equation | compartment | EC | gene rule | PMID
H2S transport via diffusion | H2S [periplasm] -> H2S [cytosol] | several | - | - | -